Amino acid metabolism

Organism: Oryza sativa
Source: Plant Reactome R-OSA-2744343; GO: amino acid metabolic process (GO:0006520)

Part of: Metabolism and regulation
Child pathways:
- Citrulline-nitric oxide cycle
- Methionine salvage pathway
- S-adenosyl-L-methionine cycle
- S-methylmethionine cycle
- Amino acid biosynthesis
- Amino acid catabolism

Genes (sub-pathways included) (276): ACS1, ACS2, ACS4, ADCS, ADH2, AGD2, ALD1, ALDH5F1, ALS1, ALS2, ARG1, ASA1, ASA2, ASB1, ASB2, Aldh2a, Aldh2b, BADH1, BADH2, CARA, CARB, DAHPS1, DAHPS2, DAPB1, DAPB2, DAPF, FAH, FAHD2, GAD, GAD3, GAPC1, GAPC2, GAPC3, GLN1-1, GLN1-2, GLN1-3, GLN2, GLO1, GLO2, GLO3, GLO4, GLO5, GLU, HDH, HGO, IDI2, LOC4329098, LOC4330657, LOC4348524, LOC4351775, LOC4351776, LOC_OS01G27750, LOC_OS02G10830, LOC_OS02G46220, LOC_OS02G47850, LOC_OS03G08530.1, LOC_OS03G45320.1, LOC_OS03G50510, LOC_OS04G31960.1, LOC_OS04G55780.1, LOC_OS05G10780, LOC_OS06G04280, LOC_OS06G51450.1, LOC_OS10G25140.1, LOC_OS10G25950.1, LOC_OS10G37340.1, LOC_OS10G41580, LOC_OS11G19770, LOC_OS11G26850, LOC_OS12G18900.1, LOC_OS12G34874.1, LOC_Os01g34450, LOC_Os01g46380, LOC_Os02g39570, LOC_Os02g44000, LOC_Os03g02570, LOC_Os03g12110, LOC_Os03g12890, LOC_Os03g21080, LOC_Os03g24460, LOC_Os03g52690, LOC_Os03g63330, LOC_Os04g40310, LOC_Os04g48540, LOC_Os04g52710, LOC_Os04g58600, LOC_Os05g03830, LOC_Os06g07860, LOC_Os06g07960, LOC_Os06g45930, LOC_Os07g27780, LOC_Os07g32774, LOC_Os08g33260, LOC_Os09g39260, LOC_Os10g35170, LOC_Os10g40200, LOC_Os11g14950, LOC_Os11g44860, LOC_Os12g16350, LOC_Os12g38630, LYSA, METK3, MFP, MTK1, MTK2, NANMT1, OAT, OSL2, Os01g0102600, Os01g0159400, Os01g0160100, Os01g0192900, Os01g0207300, Os01g0276100, Os01g0276500, Os01g0290100, Os01g0290600, Os01g0636400, Os01g0667200, Os01g0681900, Os01g0693800, Os01g0752200, Os01g0760600, Os01g0764400, Os01g0807900, Os01g0871300, Os01g0927900, Os01g0948400, Os01g0978100, Os02g0104700, Os02g0125100, Os02g0131200, Os02g0168100, Os02g0171100, Os02g0180500, Os02g0236000, Os02g0266000, Os02g0302700, Os02g0551400, Os02g0564000, Os02g0593100, Os02g0595500, Os02g0654100, Os02g0655300, Os02g0690800, Os02g0704800, Os02g0706900, Os02g0709200, Os02g0797500, Os02g0815500, Os02g0831800, Os03g0106400, Os03g0118600, Os03g0126000, Os03g0134300, Os03g0136900, Os03g0254800, Os03g0279400, Os03g0286200, Os03g0291500, Os03g0305500, Os03g0421700, Os03g0431200, Os03g0597600, Os03g0617900, Os03g0720300, Os03g0738400, Os03g0760700, Os03g0797000, Os03g0797300, Os03g0797400, Os03g0797500, Os04g0136200, Os04g0254000, Os04g0269600, Os04g0390000, Os04g0394200, Os04g0406600, Os04g0447800, Os04g0516600, Os04g0540600, Os04g0549300, Os04g0550500, Os04g0559400, Os04g0650700, Os05g0105000, Os05g0125500, Os05g0429000, Os05g0469800, Os05g0536400, Os05g0549700, Os05g0555600, Os05g0558400, Os05g0573700, Os06g0112200, Os06g0265000, Os06g0338200, Os06g0338700, Os06g0345200, Os06g0548000, Os06g0632200, Os06g0666600, Os06g0677400, Os06g0698785, Os07g0108300, Os07g0170100, Os07g0182100, Os07g0188800, Os07g0191000, Os07g0300900, Os07g0485100, Os07g0572100, Os07g0694600, Os07g0695800, Os08g0135900, Os08g0191100, Os08g0205900, Os08g0342400, Os08g0441600, Os08g0484500, Os08g0553800, Os08g0559600, Os09g0255400, Os09g0294000, Os09g0338400, Os09g0424300, Os09g0440300, Os09g0539100, Os09g0565700, Os10g0422200, Os10g0523700, Os10g0550900, Os10g0552900, Os10g0564400, Os10g0577700, Os11g0128800, Os11g0142500, Os11g0245100, Os11g0552000, Os11g0605500, Os11g0644800, Os12g0125400, Os12g0137200, Os12g0138900, Os12g0183100, Os12g0235800, Os12g0442800, Os12g0578200, Os12g0607000, Os12g0608600, Os12g0623900, OsJ_21282, OsLKR/SDH, OsNAAT4, P5CS1, PAO1, PAO6, PAO7, PDC1, PDC2, PDC3, PYRB, RCS1, RCS3, SAM1, SAM2, SAMDC, SAT1, SAT2, SAT3, SAT4, SAT5, SK1, SK2, SK3, TAR2
Oryza sativa Indica Group genes: OsI_19895, OsI_26881